Reaction: H(+) (MNXM1) [side 1] + ADP (MNXM40333) [side 1] + Peptides (MNXM588971) [side 2] + phosphate (MNXM9) [side 1] = ATP (MNXM3) [side 1] + Peptides (MNXM588971) [side 1] + H2O (WATER) [side 1]
Mass and charge balanced. Transport between compartments.
Compounds:
- H(+) (MNXM1; mnx:PROTON), H, charge 1, SMILES [H+]
- ADP (MNXM40333; chebi:456216), C10H12N5O10P2, charge -3, SMILES NC1=NC=NC2=C1N=CN2[C@@H]1O[C@H](COP(=O)([O-])OP(=O)([O-])[O-])[C@@H](O)[C@H]1O
- Peptides (MNXM588971; seedM:cpd27839), *, charge 0, SMILES [*]
- phosphate (MNXM9; chebi:43474), HO4P, charge -2, SMILES [H]OP(=O)([O-])[O-]
- ATP (MNXM3; chebi:30616), C10H12N5O13P3, charge -4, SMILES NC1=NC=NC2=C1N=CN2[C@@H]1O[C@H](COP(=O)([O-])OP(=O)([O-])OP(=O)([O-])[O-])[C@@H](O)[C@H]1O
- H2O (WATER; mnx:WATER), H2O, charge 0, SMILES [H]O[H]

The same reaction in each source database:
- ModelSEED: H2O [inside] + ATP [inside] + Peptides [inside] = ADP [inside] + Phosphate [inside] + H+ [inside] + Peptides [outside]

Names: ATP phosphohydrolase (peptide-exporting); 3.6.3.43-RXN.ce; peptide-transporting ATPase
EC numbers: 3.6.3.43 (Transferred entry: 7.4.2.5)
Source identifiers: ModelSEED rxn18696
MetaNetX MNXR175000
